Reaction: Ceramide + 2 FERROCYTOCHROME-B5 + O2 = a (4E,8E)-4-sphinga-4,8-dienine ceramide + 2 FERRICYTOCHROME-B5 + 2 H2O
Not balanced or not checked.

The same reaction in each source database:
- ModelSEED: O2 + 2 H+ + Ceramide + 2 FERROCYTOCHROME-B5 = 2 H2O + 2 FERRICYTOCHROME-B5 + Sphinga-4E-8E-dienine-Ceramides

Names: sphingolipid 8-(E)-desaturase
EC numbers: 1.14.19.18 (sphingolipid 8-(E)-desaturase)
Source identifiers: ModelSEED rxn46122
MetaNetX MNXR186698
